Requirement of cilia in Hh signal processing and transmission and its impact on PCa:
Multifaceted Role of Primary Cilia and Ciliary Proteins: A Potential Nexus for Hedgehog Signaling and Prostate Cancer. Jyoti B Kaushal, et al. Biochim Biophys Acta Mol Basis Dis. 2026 Mar;1872(3). PMC13034675, F4

A. Cilia are essential for the proper processing and transmission of Hh signals. Ligand absence inhibits the Hh pathway via inhibiting Smo. In the presence of Hh ligands, SMO is activated and translocates to the ciliary membrane. This leads to the degradation of Ptch1 and posttranslational modification and processing of Gli proteins and subsequent activation of Hh target genes. B. The presence and functionality of cilia are crucial for modulating Hh signaling pathways. Disruptions/loss of ciliary function can lead to aberrant Hh signaling, contributing to tumor growth and progression

Candidate Homo sapiens genes, from OCR of the figure and alias matching: SMO, PTCH1, SUFU, CUL1, GH1, GPR161, GLI1, IHH, SHH, GAS1, SMURF1, CA1, MYC
